Rex regulon
Streptococcus pyogenes M1 GAS, RegPrecise 3

Biological process: Energy metabolism
Effector: NADH
Regulator family: Rex
Regulator locus tag: SPy1120
Regulog: Rex - Streptococcaceae
Regulator type: Transcription factor
Regulation mode: repressor
Size: 13 genes in 10 operons
Method: comparative genomics reconstruction; positions are relative to the first gene's start codon

Regulated operons:
- adhB1. Site: TTGTGAAAAGATGTACAA at -67 (score 5). Genes: adhB1 (SPy0044): Alcohol dehydrogenase (EC 1.1.1.1), Zn-dependent.
- gap. Site: AAGTTAATCTTTTCACAA at -79 (score 4.7). Genes: gap (SPy0274): NAD-dependent glyceraldehyde-3-phosphate dehydrogenase (EC 1.2.1.12).
- pncB-nadE. Site: ATGTTATAATAGTAACAA at -39 (score 4.7). Genes: pncB (SPy1653): Nicotinate phosphoribosyltransferase (EC 2.4.2.11); nadE (SPy1652): NAD synthetase (EC 6.3.1.5).
- rex-guaA. Site: ATGTTGCATTTTTCACAA at -76 (score 4.5). Genes: rex (SPy1120): Redox-sensitive transcriptional regulator Rex, Rex family; guaA (SPy1119): Glutamine amidotransferase.
- tpi. Site: TTGTGAAAATATTCCTAA at -97 (score 5.1). Genes: tpi (SPy0613): Triosephosphate isomerase (EC 5.3.1.1).
- noxE. Site: TTGTGAAATGAGGAACAA at -23 (score 4.6). Genes: noxE (SPy1150): NADH oxidase (EC 1.6.99.3).
- ldh. Site: ATGACAAACAATTATCAA at -77 (score 4.1). Genes: ldh (SPy1151): L-lactate dehydrogenase (EC 1.1.1.27).
- ahpC-ahpF. Site: ATGTGATTTATTTCACAA at -136 (score 5.1). Genes: ahpC (SPy2079): Alkyl hydroperoxide reductase protein C (EC 1.11.1.15); ahpF (SPy2080): Alkyl hydroperoxide reductase protein F (EC 1.11.1.15).
- forT. Site: TTGTGAATACAGTAACAA at -29 (score 4.8). Genes: forT (SPy1424): Formate/nitrite family of transporters.
- eno. Site: TTGTGGTATTATGAACAT at -52 (score 4.3). Genes: eno (SPy0731): Enolase (EC 4.2.1.11).
